Oxidation, Glutathione (To be considered with MIE)
Key event 926, AOP-Wiki

Level of organisation: Molecular
Component: process antioxidant activity (GO:0016209), object glutathione (CHEBI:16856), action abnormal
Downstream events: Increase, Reactive oxygen species
Taxa (evidence): Homo sapiens (high), Bos taurus (high), Mus musculus (high), Rattus norvegicus (high)
Life stages: All life stages (high)
Sex: Unspecific (high)

Part of:
- Binding of electrophilic chemicals to SH(thiol)-group of proteins and /or to seleno-proteins involved in protection against oxidative stress leads to chronic kidney disease (AOP 284, as key event)
- Oxidation and antagonism of reduced glutathione leading to mortality via acute renal failure (AOP 413, as molecular initiating event)

How it works:
**NOTE** : This KE has been revised to be part of the MIE; Peptide Oxidation.
Glutathione (GSH) oxidation refers to the conversion of reduced glutathione to its oxidized form glutathione disulfide (GSSG) in the presence of oxidative species. GSH plays an important role as an anti-oxidant in regulating cellular redox homeostasis, and is mainly present in the cell as the reduced form (98%). Deficiency in GSH or a decrease in GSH/GSSG ratio results in decreased anti-oxidant function and increased susceptibility to oxidative stress, thus making it a marker of cellular redox status. An imbalance in GSH/GSSG ratio has been implicated in the onset and progression of human diseases, such as neurodegenerative diseases, cancers, pulmonary diseases and cardiovascular diseases (Ballatori et al., 2009; Kalinina et al., 2014).

How it is measured or detected:
GSH and GSSG levels can be determined by high-performance liquid chromatography HPLC, capillary electrophoresis, or biochemically in microplates. Several different assays have been designed to measure glutathione in samples. Enzyme recycling is a widely accepted method to determine total glutathione, in which GSH reacts with DTNB (Ellman's reagent) in the presence of glutathione reductase. Glutathione reductase reduces GSSG to GSH, which then reacts with DTNB to produce a yellow colored 5-thio-2-nitrobenzoic acid (TNB), which absorbs light at a wavelength of 412 nm (Tipple and Rogers, 2012). Another method uses HPLC separation and fluorometric detection, where iodoactetic acid is added as a thiol akylating agent followed by dansyl chloride derivatization for fluorometric detection. Similarly, monochlorobimane can be added to culture medium in order to form a fluorescent GSH-monochlorobimane adduct that can be measured fluorometrically (Kamencic et al., 2000).

Taxonomic applicability:
The concentrations of GSH and GSSG have been shown in tissues of human and laboratory animals, including rats, mice and cows (Chen et al., 2010; Giustarini et al., 2013).

References:
Ballatori, N., Krance, S.M., Notenboom, S., Shi, S., Tieu, K., and Hammond, C.L. (2009). Glutathione dysregulation and the etiology and progression of human diseases. Biol. Chem. 390, 191–214.
Chen, C.-A., Wang, T.-Y., Varadharaj, S., Reyes, L.A., Hemann, C., Talukder, M.A.H., Chen, Y.-R., Druhan, L.J., and Zweier, J.L. (2010). S-glutathionylation uncouples eNOS and regulates its cellular and vascular function. Nature 468, 1115–1118.
Giustarini, D., Dalle-Donne, I., Milzani, A., Fanti, P., and Rossi, R. (2013). Analysis of GSH and GSSG after derivatization with N-ethylmaleimide. Nat. Protoc. 8, 1660–1669.
Kalinina, E.V., Chernov, N.N., and Novichkova, M.D. (2014). Role of glutathione, glutathione transferase, and glutaredoxin in regulation of redox-dependent processes. Biochem. Biokhimii︠a︡ 79, 1562–1583.
Kamencic, H., Lyon, A., Paterson, P.G., and Juurlink, B.H. (2000). Monochlorobimane fluorometric method to measure tissue glutathione. Anal. Biochem. 286, 35–37.
Tipple, T.E., and Rogers, L.K. (2012). Methods for the Determination of Plasma or Tissue Glutathione Levels. Methods Mol. Biol. Clifton NJ 889, 315–324.